Kinetic measurements of one enzymatic reaction
Homo sapiens: creatine kinase (EC 2.7.3.2).
  forward direction; pH 7.5, 37 °C; Vmax 5.667e-07 ± 8.333e-08 mol s^-1 g^-1, Km(dCDP) 0.00344 ± 0.0009 M, concentration(Phosphocreatine) 0.005 M, Vmax/Km(dCDP) 0.0001617 l g^-1 s^-1

Reaction: dCDP + Phosphocreatine <-> dCTP + Creatine (SABIO-RK)